# PALB2-RAD51AP1 complex

Organism: Homo sapiens
Source: CORUM
Cell line: HeLa cells; U2OS cells
Purification: anti tag coimmunoprecipitation; fluorescence microscopy
Reference: PMID 20871616

The PALB2-RAD51AP1 complex enhances the recombinase function of RAD51.

Subunits (2):
- PALB2 (partner and localizer of BRCA2): Partner and localizer of BRCA2
- RAD51AP1 (RAD51 associated protein 1): RAD51-associated protein 1

Functions: DNA repair
